Signal transduction protein PmrD (pmrD, b2259, UniProt P37590)

Organism: Escherichia coli K-12 MG1655
General function: response to antibiotic
Specific function: Interacts with phosphorylated BasR protein to mediate transcriptional induction of BasR-activated genes to induce polymyxin resistance in some natural isolates.

Pathways
Cationic antimicrobial peptide (CAMP) resistance (eco01503)

Gene Ontology
Function: response to antibiotic